edar (ZFIN:ZDB-GENE-070117-2062)
Organism: Danio rerio
Type: Gene Ontology causal activity model

Annotated activities:
- edar acts causally upstream of or within fin development [PMID 24173565]
- edar acts causally upstream of or within bone development [PMID 18833299]
- edar acts causally upstream of or within dermal bone morphogenesis [PMID 28835471]